Relations between molecules in a Homo sapiens pathway from HumanCyc.
Pathway Commons derived these pairs by rule from the database's reactions. Any PMIDs belong to those reactions, and may not test the pair.

- (S)-2,3-epoxysqualene is consumed under control of LSS [PMID 5918048, 8593458, 14766201, 17925399, 17925400, 18830876 and 1 more].
- (S)-2,3-epoxysqualene is used to produce lanosterol [PMID 5918048, 8593458, 14766201, 17925399, 17925400, 18830876 and 1 more].
- LSS controls production of lanosterol [PMID 5918048, 8593458, 14766201, 17925399, 17925400, 18830876 and 1 more].

Genes (1): LSS
Small molecules (2): (S)-2,3-epoxysqualene; lanosterol

Pathway: lanosterol biosynthesis